# Metabolism and Physiological Effects of N-Acetylphenylalanine (SMP0126720, PW128324)

Organism: Homo sapiens
Category: Metabolite Pathway / Metabolic

## Genes in the diagram
aaaT

## Compounds and other labels in the diagram
Acetyl-CoA; Coenzyme A; L-amino acid; L-Phenylalanine; N-Acetyl-L-phenylalanine; Protein

## Description
N-Acetyl-L-phenylalanine or N-Acetylphenylalanine, belongs to the class of organic compounds known as N-acyl-alpha amino acids. N-acyl-alpha amino acids are compounds containing an alpha amino acid which bears an acyl group at its terminal nitrogen atom. N-Acetyl-L-phenylalanine can also be classified as an alpha amino acid or a derivatized alpha amino acid. Technically, N-Acetyl-L-phenylalanine is a biologically available N-terminal capped form of the proteinogenic alpha amino acid L-phenylalanine. N-acetyl amino acids can be produced either via direct synthesis of specific N-acetyltransferases or via the proteolytic degradation of N-acetylated proteins by specific hydrolases. N-terminal acetylation of proteins is a widespread and highly conserved process in eukaryotes that is involved in protection and stability of proteins. About 85% of all human proteins and 68% of all yeast proteins are acetylated at their N-terminus. Several proteins from prokaryotes and archaea are also modified by N-terminal acetylation. The majority of eukaryotic N-terminal-acetylation reactions occur through N-acetyltransferase enzymes or NAT. These enzymes consist of three main oligomeric complexes NatA, NatB, and NatC, which are composed of at least a unique catalytic subunit and one unique ribosomal anchor. The substrate specificities of different NAT enzymes are mainly determined by the identities of the first two N-terminal residues of the target protein. The human NatA complex co-translationally acetylates N-termini that bear a small amino acid (A, S, T, C, and occasionally V and G). In addition to the NAT enzymes and protein-based acetylation, N-acetylation of free phenylalanine can also occur. In particular, N-Acetyl-L-phenylalanine can be biosynthesized from L-phenylalanine and acetyl-CoA by the enzyme phenylalanine N-acetyltransferase. N-Acetyl-L-phenylalanine is a potential uremic toxin and is considered as a hazardous amphipathic metabolite of phenylalanine. Many N-acetylamino acids, including N-acetylphenylalanine, are classified as uremic toxins. Uremic toxins are a diverse group of endogenously produced molecules that, if not properly cleared or eliminated by the kidneys, can cause kidney damage, cardiovascular disease and neurological deficits. N-Acetyl-L-phenylalanine appears in large amount in urine of patients with phenylketonuria (PKU), which is a human genetic disorder due to the lack of phenylalanine hydroxylase, the enzyme necessary to metabolize phenylalanine to tyrosine. N-Acetyl-L-phenylalanine is a product of enzyme phenylalanine N-acetyltransferase [EC 2.3.1.53] which is found in the phenylalanine metabolism pathway. N-Acetyl-L-phenylalanine is produced for medical, feed, and nutritional applications such as in the preparation of aspartame. Afalanine (N-Acetyl-DL-phenylalanine) is also approved for use as an antidepressant.

## References
PMID 26317986, PMID 34986597, PMID 21750686, PMID 30054468, PMID 4023506